# ZFP64 (ZFP64 zinc finger protein)

Organism: Homo sapiens
Source: PhosphoSitePlus regulatory sites

Modified sites with a known effect (1):
- S226 phosphorylation: NKHLRIHsDERPFKC | domain zf-H2C2_5 | function: ubiquitination; intracellular localization | process: carcinogenesis, induced; cell motility, induced; cell growth, induced; apoptosis, inhibited; transcription, induced | PMID 35219791

Protein type: C2H2-type zinc finger protein; DNA-binding; Transcription regulation
UniProt: Q9NTW7
